S-(long-chain fatty acyl)-L-cysteine residue (cpd37418) in ModelSEED biochemistry

formula C4H5NO2R3S, charge 1; SMILES *[NH2+][C@@H](CSC(*)=O)C(*)=O

Synonyms: a [protein] S-acyl-L-cysteine

MetaCyc Protein-S-Acyl-Cysteines; ChEBI 133479

Formed in:
- ACYL-COA + PROT-CYS <=> CoA + S-(long-chain fatty acyl)-L-cysteine residue (rxn58687)
Consumed in:
- Acetyl-CoA + S-(long-chain fatty acyl)-L-cysteine residue <=> 3-Oxoacyl-CoA + PROT-CYS (rxn60726)